Reaction: CMP-N-acetylneuraminate + GM2 <=> CMP + GD2
KEGG reaction R06009

[Equation]
CMP-N-acetylneuraminate + GM2 <=> CMP + GD2

[Enzymes]
2.4.99.9 Transferred to (EC 2.4.3.8)

[Comment]
Same as: R04632
